RPS2P29 (Homo sapiens): relations recorded in Comparative Toxicogenomics Database

RPS2P29 is affected by chloropicrin [PMID 26352163, 28476498]; temozolomide [PMID 31758290].